AMP biosynthesis via salvage pathway in Burkholderia multivorans (strain ATCC 17616 / 249)

Class: Purine metabolism

Sub-pathway: AMP from ADP
Step 1 of 1: Adenylate kinase, gene adk (Bmul_0748), UniProt A9AGK1, EC 2.7.4.3
  AMP + ATP = 2 ADP [RHEA:12973]
  Location: Cytoplasm
  Evidence for the pathway: by sequence model

Sub-pathway: AMP from adenine
Step 1 of 1: Adenine phosphoribosyltransferase, gene apt (Bmul_0531), UniProt A9AF06, EC 2.4.2.7
  AMP + diphosphate = 5-phospho-alpha-D-ribose 1-diphosphate + adenine [RHEA:16609]
  Location: Cytoplasm
  Function: Catalyzes a salvage reaction resulting in the formation of AMP, that is energically less costly than de novo synthesis.
  Evidence for the pathway: by sequence model
